Gene cluster studied by experiment.
Organism: Escherichia coli
Genome: AB812032, 1-20768
Loci: BAQ01226.1-BAQ01243.1
Evidence: sequence homology analysis, sugar utilization assay, NMR
PMID: 27454490

Genes in order:

wcaM, 1-891 (+)
galF, 1054-1959 (+)
galF, 2288-3301 (+)
gmd, 3632-4750 (+)
fcl, 4754-5719 (+)
gmm, 5719-6222 (+): signal transduction protein, NUDIX
manC, 6215-7663 (+)
manB, 7667-9040 (+)
wzx, 9068-10288 (+)
wzx, 10269-11111 (+)
wzx, 11096-12070 (+)
wzx, 12036-13982 (+)
wzy, 13979-15205 (+): CAZyme, GT26
wzy, 15216-15962 (+)
gnd, 16115-17521 (+)
ugd, 17770-18936 (+)
wzz, 19026-20060 (+)
hisI, 20157-20768 (-)

Name of this entry: O-antigen biosynthesis locus of Escherichia coli (PUL0431).